Organism: Homo sapiens
Type: enzyme
EC: 3.5.1.98
Location: Nucleus; Cytoplasm
General function: Involved in histone deacetylase activity
Specific function: Responsible for the deacetylation of lysine residues on the N-terminal part of the core histones (H2A, H2B, H3 and H4). Histone deacetylation gives a tag for epigenetic repression and plays an important role in transcriptional regulation, cell cycle progression and developmental events. Histone deacetylases act via the formation of large multiprotein complexes. Involved in muscle maturation via its interaction with the myocyte enhancer factors such as MEF2A, MEF2C and MEF2D
Domains: Arb2 (PF09757), Hist_deacetyl (PF00850)

Associated metabolites:
Butyric acid (PMID 17258775)

Gene Ontology:
Component: protein complex; macromolecular complex; chromatin remodeling complex; histone deacetylase complex
Function: histone deacetylase activity; hydrolase activity, acting on carbon-nitrogen (but not peptide) bonds, in linear amides; catalytic activity; hydrolase activity; hydrolase activity, acting on carbon-nitrogen (but not peptide) bonds
Process: cellular component organization at cellular level; cellular process; organelle organization; chromosome organization; chromatin organization; chromatin modification

References:
PMID 15815621, PMID 18669648, PMID 19690332, PMID 16959974, PMID 10220385, PMID 9179496, PMID 10487761, PMID 10523670, PMID 10958686, PMID 11470791, PMID 11509672, PMID 11463856, PMID 12032081, PMID 17373667

Protein: Histone deacetylase 4 (gene HDAC4, UniProt P56524, HMDBP02195, locus 2q37.3); also called HD4